# yclNOPQ

Organism: Bacillus subtilis 168
Source: DBTBS 4.1

Genes
Genes Synonyms Direction Genome position Function COG ID
yclN
+ 432372..433322 COG4606P
yclO
+ 433315..434262 COG4605P
yclP
+ 434256..435014 COG4604P
yclQ
+ 435036..435989 COG4607P

Operon evidence: Genome analysis
Reference: Baichoo N, et al. (2002)
Comments: Northern blotting results in BSORF show a yclNOPQ (3.6 kb), a yclOPQ (2.6 kb), a yclPQ (1.7 kb), and a yclQ (1.0 kb) transcript.

Promoters

Binding factor Regulation Location Absolute position Binding seq.(cis-element) Experimental evidence
Fur Negative ND 432263..432312 GGTAATATGTAAATGATAATGATAATCAATTACTATATGGCCATATTGTT Baichoo N, et al. (2002): FT
Ollinger J, et al. (2006): DB SDS-PAGE

Terminator

Terminator sequence Absolute position Position from stop codon Free energy [kcal/mol] Downstream of
AAAAAGAGCCTCCGCTAAATAGCGGGGCTCTTTTTTTGTTAATCA
     >>>>>>>>>>>    <<<<<<<<<<
435999..436023
10..34
-19.1
yclQ
